probable aminotransferase (PA1654)

Organism: Pseudomonas aeruginosa PAO1
Location: Cytoplasmic
General function: biosynthetic process
Specific function: pyridoxal phosphate binding, catalytic activity